# NrdR regulon

Organism: Mycobacterium flavescens PYR-GCK
Source: RegPrecise 3
Regulator type: Transcription factor
Regulation mode: repressor
Size: 4 genes in 2 operons
Method: comparative genomics reconstruction; positions are relative to the first gene's start codon

Regulated operons:
Operon nrdH-nrdI-nrdE
  Sites: TCAGAACATCTTGTAT at -204 (score 4.9); ACACTAGGTGTAGTGT at -172 (score 5.2)
  nrdH (Mflv_4307): Glutaredoxin-like protein NrdH, required for reduction of Ribonucleotide reductase class Ib
  nrdI (Mflv_4306): Ribonucleotide reduction protein NrdI
  nrdE (Mflv_4305): Ribonucleotide reductase of class Ib (aerobic), alpha subunit (EC 1.17.4.1)
Operon nrdF
  Sites: ACACAACATCTCGTAT at -121 (score 4.9); ACACCAGTTGTAGTGT at -89 (score 4.9)
  nrdF (Mflv_4286): Ribonucleotide reductase of class Ib (aerobic), beta subunit (EC 1.17.4.1)

Biological process: Deoxyribonucleotide biosynthesis
Effector: Deoxyribonucleotides
Regulator family: NrdR
Regulator locus tag: Mflv_3954
Regulog: NrdR - Mycobacteriaceae
